GREB1: innate immunity interactions
Curated in InnateDB. Organism: Homo sapiens.

- GREB1 interacts with ESR1 (physical association; GREB1 dna). chromatin immunoprecipitation assay, epithelial cell, breast adenocarcinoma cell line, PMID 24290378
- GREB1 interacts with FOXA1 (physical association; GREB1 dna). chromatin immunoprecipitation assay, epithelial cell, medullary breast carcinoma cell, PMID 24290378